Centriolar satellite;Golgi apparatus
Organism: Homo sapiens
Source: HPA subcellular, additional location

Members (2):
- LRRN1, RIOK3